Enzyme: Transferred to 1.14.14.129
EC 1.14.13.204
Class: Oxidoreductases > Acting on paired donors, with incorporation or reduction of molecular oxygen > With NADH or NADPH as one donor, and incorporation of one atom of oxygen into the other donor

## Reactions in KEGG
  Oleoyl-CoA + [Reduced NADPH---hemoprotein reductase] + Oxygen <=> 18-Hydroxyoleoyl-CoA + [Oxidized NADPH---hemoprotein reductase] + H2O (R10999)
  Linoleoyl-CoA + [Reduced NADPH---hemoprotein reductase] + Oxygen <=> 18-Hydroxylinoleoyl-CoA + [Oxidized NADPH---hemoprotein reductase] + H2O (R11000)

## Comment
  Transferred entry: long-chain acyl-CoA omega-monooxygenase. Now EC 1.14.14.129, long-chain acyl-CoA omega-monooxygenase

## History
  EC 1.14.13.204 created 2015, deleted 2018
